GSEC (Homo sapiens): relations recorded in Comparative Toxicogenomics Database
Gene-to-gene relations here were derived automatically, often by joining two papers through a shared chemical. They need not mean that one gene acts on the other.

GSEC has its expression controlled by NOG [PMID 27188386].
GSEC is affected by S-(1,2-dichlorovinyl)-L-cysteine [PMID 35811015]; aristolochic acid A [PMID 33212167]; belinostat [PMID 26272509, 27188386]; butanal [PMID 26079696]; cisplatin [PMID 27392435]; dorsomorphin [PMID 27188386]; entinostat [PMID 26272509, 27188386]; lipopolysaccharide [PMID 35811015]; panobinostat [PMID 26272509, 27188386]; pentanal [PMID 26079696]; propofol [PMID 35238236]; valproic acid [PMID 24935251, 25192806, 25979313, 26272509, 27188386, 28001369].